Reaction: H2O + Acetylthiocholine <-> Acetate + Thiocholine (SABIO-RK) (part 2 of 2)

Mus musculus: acetylcholinesterase (EC 3.1.1.7), Ache (P21836). Source: Three distinct domains in the cholinesterase molecule confer selectivity for acetyl- and butyrylcholinesterase inhibitors (PMID 8218285).
  - Acetylthiocholine + H2O => Acetate + Thiocholine; inhibited by Decamethonium; Ki(Decamethonium) 0.0053 ± 0.00047 M, concentration(Enzyme) 5e-09 to 5e-08 M, Ki(Decamethonium) 0.0013 ± 0.00064 M
  - H2O + Acetylthiocholine => Acetate + Thiocholine; inhibited by Decamethonium; Ki(Decamethonium) 0.05 ± 0.018 M, concentration(Enzyme) 5e-09 to 5e-08 M, Ki(Decamethonium) 0.04 ± 0.035 M
  - Acetylthiocholine + H2O => Acetate + Thiocholine; inhibited by Decamethonium; concentration(Enzyme) 5e-09 to 5e-08 M, Ki(Decamethonium) 0.055 ± 0.035 M, Ki(Decamethonium) 0.016 ± 0.001 M
  - Acetylthiocholine + H2O => Acetate + Thiocholine; inhibited by Edrophonium; rate law Mixed inhibition; recombinant; pH 7, 22 °C; Ki(Edrophonium) 3e-07 ± 1e-07 M, concentration(unknown compound) 5e-09 to 5e-08 M, Ki(Edrophonium) 6.4e-06 ± 6e-07 M
  - Acetylthiocholine + H2O => Thiocholine + Acetate; inhibited by Edrophonium; Ki(Edrophonium) 1.2e-05 ± 6e-06 M, Ki(Edrophonium) 2.1e-06 ± 8e-07 M, concentration(Enzyme) 5e-09 to 5e-08 M
  - Acetylthiocholine + H2O => Thiocholine + Acetate; inhibited by Edrophonium; Ki(Edrophonium) 1.6e-06 ± 3e-07 M, concentration(Enzyme) 5e-09 to 5e-08 M
  - Acetylthiocholine + H2O => Thiocholine + Acetate; inhibited by Edrophonium; Ki(Edrophonium) 2.8e-05 ± 6e-06 M, concentration(Enzyme) 5e-09 to 5e-08 M
  - H2O + Acetylthiocholine => Acetate + Thiocholine; inhibited by Edrophonium; Ki(Edrophonium) 1.7e-05 ± 3e-06 M, Ki(Edrophonium) 0.00012 M, concentration(Enzyme) 5e-09 to 5e-08 M
  - Acetylthiocholine + H2O => Thiocholine + Acetate; inhibited by Edrophonium; rate law Mixed inhibition; recombinant; pH 7, 22 °C; Ki(Edrophonium) 3e-07 ± 1e-07 M, concentration(unknown compound) 5e-09 to 5e-08 M, Ki(Edrophonium) 6.4e-06 ± 6e-07 M
  - Acetylthiocholine + H2O => Thiocholine + Acetate; inhibited by Acridine; rate law Mixed inhibition; recombinant; pH 7, 22 °C; concentration(unknown compound) 5e-09 to 5e-08 M, Ki(Acridine) 2.6e-05 ± 7e-06 M, Ki(Acridine) 6.1e-06 ± 2.2e-06 M
  - Acetylthiocholine + H2O => Acetate + Thiocholine; inhibited by N-Methyl-acridinium; rate law Mixed inhibition; recombinant; pH 7, 22 °C; Ki(N-Methyl-acridinium) 7.3e-07 ± 1.9e-07 M, concentration(unknown compound) 5e-09 to 5e-08 M, Ki(N-Methyl-acridinium) 1.2e-06 ± 3e-07 M
  - H2O + Acetylthiocholine => Thiocholine + Acetate; inhibited by 9-Aminoacridine; rate law Mixed inhibition; recombinant; pH 7, 22 °C; concentration(unknown compound) 5e-09 to 5e-08 M, Ki(9-Aminoacridine) 4e-08 ± 1e-08 M, Ki(9-Aminoacridine) 1.1e-07 ± 3e-08 M
  - Acetylthiocholine + H2O => Thiocholine + Acetate; inhibited by Tacrine; rate law Mixed inhibition; recombinant; pH 7, 22 °C; concentration(unknown compound) 5e-09 to 5e-08 M, Ki(Tacrine) 1.3e-07 ± 5e-08 M, Ki(Tacrine) 4e-08 ± 1e-08 M
  - Acetylthiocholine + H2O => Acetate + Thiocholine; inhibited by Promazine; rate law Mixed inhibition; recombinant; pH 7, 22 °C; Ki(Promazine) 0.00079 ± 0.00023 M, Ki(Promazine) 5e-05 ± 1e-05 M, concentration(unknown compound) 5e-09 to 5e-08 M
  - Acetylthiocholine + H2O => Thiocholine + Acetate; inhibited by Chlorpromazine; rate law Mixed inhibition; recombinant; pH 7, 22 °C; concentration(unknown compound) 5e-09 to 5e-08 M, Ki(Chlorpromazine) 0.00041 ± 0.00029 M, Ki(Chlorpromazine) 2.6e-05 ± 8e-06 M
  - H2O + Acetylthiocholine => Thiocholine + Acetate; inhibited by Promethazine; rate law Mixed inhibition; recombinant; pH 7, 22 °C; concentration(unknown compound) 5e-09 to 5e-08 M, Ki(Promethazine) 0.00023 ± 6.4e-05 M, Ki(Promethazine) 0.0041 ± 0.0041 M
  - H2O + Acetylthiocholine => Thiocholine + Acetate; inhibited by Ethopropazine; rate law Mixed inhibition; recombinant; pH 7, 22 °C; concentration(unknown compound) 5e-09 to 5e-08 M, Ki(Ethopropazine) 0.00011 ± 5.1e-05 M, Ki(Ethopropazine) 0.0011 ± 0.00016 M
  - Acetylthiocholine + H2O => Acetate + Thiocholine; inhibited by Edrophonium; concentration(Enzyme) 5e-09 to 5e-08 M, Ki(Edrophonium) 2.6e-05 ± 1.4e-05 M, Ki(Edrophonium) 5.6e-06 ± 1.3e-06 M
  - H2O + Acetylthiocholine => Acetate + Thiocholine; inhibited by Acridine; concentration(Enzyme) 5e-09 to 5e-08 M, Ki(Acridine) 3.4e-06 ± 8e-07 M, Ki(Acridine) 8.7e-07 ± 1.5e-07 M
  - Acetylthiocholine + H2O => Thiocholine + Acetate; inhibited by N-Methyl-acridinium; Ki(N-Methyl-acridinium) 1.3e-07 ± 3e-08 M, Ki(N-Methyl-acridinium) 4.9e-08 ± 1e-08 M, concentration(Enzyme) 5e-09 to 5e-08 M
  - Acetylthiocholine + H2O => Acetate + Thiocholine; inhibited by 9-Aminoacridine; Ki(9-Aminoacridine) 2.3e-09 ± 7e-10 M, Ki(9-Aminoacridine) 5.9e-09 ± 1e-09 M, concentration(Enzyme) 5e-09 to 5e-08 M
  - Acetylthiocholine + H2O => Acetate + Thiocholine; inhibited by Tacrine; concentration(Enzyme) 5e-09 to 5e-08 M, Ki(Tacrine) 1.5e-09 ± 5e-10 M, Ki(Tacrine) 5e-09 ± 1e-09 M
  - H2O + Acetylthiocholine => Thiocholine + Acetate; inhibited by Promazine; concentration(Enzyme) 5e-09 to 5e-08 M, Ki(Promazine) 3.7e-05 ± 1.1e-05 M, Ki(Promazine) 0.00015 ± 2.7e-05 M
  - H2O + Acetylthiocholine => Acetate + Thiocholine; inhibited by Chlorpromazine; Ki(Chlorpromazine) 9.1e-05 ± 3.8e-05 M, concentration(Enzyme) 5e-09 to 5e-08 M, Ki(Chlorpromazine) 1.7e-05 ± 7e-06 M
  - H2O + Acetylthiocholine => Acetate + Thiocholine; inhibited by Promethazine; Ki(Promethazine) 0.00013 ± 2.9e-05 M, concentration(Enzyme) 5e-09 to 5e-08 M, Ki(Promethazine) 2.9e-05 ± 1.1e-05 M
  - H2O + Acetylthiocholine => Acetate + Thiocholine; inhibited by Ethopropazine; Ki(Ethopropazine) 4.1e-08 ± 3e-09 M, concentration(Enzyme) 5e-09 to 5e-08 M, Ki(Ethopropazine) 1.3e-07 ± 2e-09 M
  - Acetylthiocholine + H2O => Acetate + Thiocholine; inhibited by Edrophonium; concentration(Enzyme) 5e-09 to 5e-08 M, Ki(Edrophonium) 7.8e-06 ± 8e-07 M, Ki(Edrophonium) 2.9e-07 ± 6e-08 M
  - H2O + Acetylthiocholine => Acetate + Thiocholine; inhibited by Acridine; Ki(Acridine) 0.00021 ± 2.2e-05 M, concentration(Enzyme) 5e-09 to 5e-08 M, Ki(Acridine) 2e-05 ± 4e-06 M
  - H2O + Acetylthiocholine => Acetate + Thiocholine; inhibited by N-Methyl-acridinium; Ki(N-Methyl-acridinium) 1.3e-06 ± 3e-07 M, concentration(Enzyme) 5e-09 to 5e-08 M, Ki(N-Methyl-acridinium) 7.8e-06 ± 2.3e-06 M
  - H2O + Acetylthiocholine => Thiocholine + Acetate; inhibited by 9-Aminoacridine; Ki(9-Aminoacridine) 1.71e-07 ± 5.5e-08 M, Ki(9-Aminoacridine) 7.1e-07 ± 1.5e-07 M, concentration(Enzyme) 5e-09 to 5e-08 M
  - Acetylthiocholine + H2O => Thiocholine + Acetate; inhibited by Tacrine; Ki(Tacrine) 1.5e-07 ± 3e-08 M, Ki(Tacrine) 6.8e-07 ± 1.8e-07 M, concentration(Enzyme) 5e-09 to 5e-08 M
  - H2O + Acetylthiocholine => Acetate + Thiocholine; inhibited by Promazine; concentration(Enzyme) 5e-09 to 5e-08 M, Ki(Promazine) 0.00085 ± 2.1e-05 M, Ki(Promazine) 5.1e-05 ± 1.2e-05 M
  - Acetylthiocholine + H2O => Acetate + Thiocholine; inhibited by Chlorpromazine; concentration(Enzyme) 5e-09 to 5e-08 M, Ki(Chlorpromazine) 0.00054 ± 0.000191 M, Ki(Chlorpromazine) 2.2e-05 ± 1.1e-05 M
  - Acetylthiocholine + H2O => Acetate + Thiocholine; inhibited by Promethazine; Ki(Promethazine) 0.0017 ± 0.00044 M, concentration(Enzyme) 5e-09 to 5e-08 M, Ki(Promethazine) 0.00011 ± 2e-05 M
  - H2O + Acetylthiocholine => Thiocholine + Acetate; inhibited by Ethopropazine; concentration(Enzyme) 5e-09 to 5e-08 M, Ki(Ethopropazine) 3.4e-05 ± 6e-06 M, Ki(Ethopropazine) 0.00033 ± 8.6e-05 M
Mus musculus: cholinesterase (EC 3.1.1.8), Bche (Q03311). Source: Three distinct domains in the cholinesterase molecule confer selectivity for acetyl- and butyrylcholinesterase inhibitors (PMID 8218285).
  - H2O + Acetylthiocholine => Acetate + Thiocholine; rate law Ternary Complex Mechanism; recombinant; pH 7, 22 °C; Km(Acetylthiocholine) 3.5e-05 ± 2e-06 M, Ki(Acetylthiocholine) 0.0013 ± 0.0005 M, unknown 3.6 ± 0.2, kcat/Km(Acetylthiocholine) 1.833e+07 M^-1 s^-1, kcat 666.7 ± 116.7 s^-1, concentration(Acetylthiocholine) 1e-05 to 0.1 M
  - Acetylthiocholine + H2O => Acetate + Thiocholine; rate law Briggs-Haldane rate law; recombinant; pH 7, 22 °C; concentration(unknown compound) 5e-09 to 5e-08 M, Km(Acetylthiocholine) 0.000451 M, concentration(Acetylthiocholine) 1e-05 to 0.1 M, kcat 666.7 ± 116.7 s^-1
  - Acetylthiocholine + H2O => Acetate + Thiocholine; inhibited by BW 284 C 51; rate law Mixed inhibition; recombinant; pH 7, 22 °C; Ki(BW 284 C 51) 4.2e-05 ± 5e-06 M, Ki(BW 284 C 51) 1.13e-05 ± 4e-07 M, concentration(unknown compound) 5e-09 to 5e-08 M
  - H2O + Acetylthiocholine => Thiocholine + Acetate; inhibited by Propidium; rate law Mixed inhibition; recombinant; pH 7, 22 °C; Ki(Propidium) 2.6e-05 ± 1.8e-05 M, concentration(unknown compound) 5e-09 to 5e-08 M, Ki(Propidium) 5.3e-06 ± 1.8e-06 M
  - Acetylthiocholine + H2O => Acetate + Thiocholine; inhibited by Decamethonium; rate law Mixed inhibition; recombinant; pH 7, 22 °C; Ki(Decamethonium) 4.2e-05 ± 2.5e-05 M, concentration(unknown compound) 5e-09 to 5e-08 M, Ki(Decamethonium) 1e-05 ± 1.1e-06 M
  - H2O + Acetylthiocholine => Thiocholine + Acetate; inhibited by Edrophonium; rate law Mixed inhibition; recombinant; pH 7, 22 °C; Ki(Edrophonium) 0.00011 ± 3.7e-05 M, concentration(unknown compound) 5e-09 to 5e-08 M, Ki(Edrophonium) 0.0014 ± 0.0007 M
  - Acetylthiocholine + H2O => Acetate + Thiocholine; inhibited by Edrophonium; rate law Mixed inhibition; recombinant; pH 7, 22 °C; Ki(Edrophonium) 0.00011 ± 3.7e-05 M, concentration(unknown compound) 5e-09 to 5e-08 M, Ki(Edrophonium) 0.0014 ± 0.0007 M
  - Acetylthiocholine + H2O => Acetate + Thiocholine; inhibited by Acridine; rate law Mixed inhibition; recombinant; pH 7, 22 °C; Ki(Acridine) 1.6e-06 ± 9e-07 M, Ki(Acridine) 5.4e-06 ± 3.6e-06 M, concentration(unknown compound) 5e-09 to 5e-08 M
  - H2O + Acetylthiocholine => Thiocholine + Acetate; inhibited by N-Methyl-acridinium; rate law Mixed inhibition; recombinant; pH 7, 22 °C; Ki(N-Methyl-acridinium) 1.9e-07 ± 5e-08 M, concentration(unknown compound) 5e-09 to 5e-08 M, Ki(N-Methyl-acridinium) 2.9e-07 ± 8e-08 M
  - Acetylthiocholine + H2O => Acetate + Thiocholine; inhibited by 9-Aminoacridine; rate law Mixed inhibition; recombinant; pH 7, 22 °C; Ki(9-Aminoacridine) 2.2e-08 ± 1e-08 M, concentration(unknown compound) 5e-09 to 5e-08 M, Ki(9-Aminoacridine) 3.4e-08 ± 1.3e-08 M
  - Acetylthiocholine + H2O => Acetate + Thiocholine; inhibited by Tacrine; rate law Mixed inhibition; recombinant; pH 7, 22 °C; concentration(unknown compound) 5e-09 to 5e-08 M, Ki(Tacrine) 4.7e-08 ± 2.2e-08 M, Ki(Tacrine) 1.7e-08 ± 4e-09 M
  - H2O + Acetylthiocholine => Acetate + Thiocholine; inhibited by Promazine; rate law Mixed inhibition; recombinant; pH 7, 22 °C; Ki(Promazine) 7.1e-06 ± 3.9e-06 M, concentration(unknown compound) 5e-09 to 5e-08 M, Ki(Promazine) 1.8e-06 ± 7e-07 M
  - Acetylthiocholine + H2O => Thiocholine + Acetate; inhibited by Chlorpromazine; rate law Mixed inhibition; recombinant; pH 7, 22 °C; Ki(Chlorpromazine) 8.5e-06 ± 4e-06 M, Ki(Chlorpromazine) 2.1e-06 ± 9e-07 M, concentration(unknown compound) 5e-09 to 5e-08 M
  - Acetylthiocholine + H2O => Acetate + Thiocholine; inhibited by Promethazine; rate law Mixed inhibition; recombinant; pH 7, 22 °C; Ki(Promethazine) 1.4e-06 ± 7e-07 M, Ki(Promethazine) 3.3e-06 ± 2e-07 M, concentration(unknown compound) 5e-09 to 5e-08 M
  - Acetylthiocholine + H2O => Acetate + Thiocholine; inhibited by Ethopropazine; rate law Mixed inhibition; recombinant; pH 7, 22 °C; concentration(unknown compound) 5e-09 to 5e-08 M, Ki(Ethopropazine) 1.3e-07 ± 7.6e-08 M, Ki(Ethopropazine) 6.1e-08 ± 2.7e-08 M
Oncorhynchus gorbuscha: cholinesterase (EC 3.1.1.8).
  - Acetylthiocholine + H2O => Acetate + Thiocholine; pH 7.4, 25 °C; specific enz. activity 0.003833 mol s^-1 g^-1, Km(Acetylthiocholine) 0.0001 M, Vmax 4.667e-06 mol/s
Oncorhynchus gorbuscha: cholinesterase (EC 3.1.1.8).
  - Acetylthiocholine + H2O => Thiocholine + Acetate; tissue brain; inhibited by O-Ethyl-S-3,3-dimethylbutyl methylthiophosphonate
Oncorhynchus keta: cholinesterase (EC 3.1.1.8).
  - Acetylthiocholine + H2O => Acetate + Thiocholine; pH 7.4, 25 °C; Km(Acetylthiocholine) 0.00018 M, specific enz. activity 0.0015 mol s^-1 g^-1, Vmax 1.833e-06 mol/s
Oncorhynchus keta: cholinesterase (EC 3.1.1.8).
  - H2O + Acetylthiocholine => Acetate + Thiocholine; tissue brain; inhibited by Diisopropyl fluorophosphate
Oncorhynchus kisutch: cholinesterase (EC 3.1.1.8).
  - H2O + Acetylthiocholine => Thiocholine + Acetate; pH 7.4, 25 °C; Vmax 2.067e-05 mol/s, Km(Acetylthiocholine) 0.0012 M, specific enz. activity 0.01733 mol s^-1 g^-1
Oncorhynchus nerka: cholinesterase (EC 3.1.1.8).
  - H2O + Acetylthiocholine => Acetate + Thiocholine; pH 7.4, 25 °C; specific enz. activity 0.0025 mol s^-1 g^-1, Vmax 4e-06 mol/s, Km(Acetylthiocholine) 0.00047 M
Oncorhynchus tschawytscha: cholinesterase (EC 3.1.1.8).
  - Acetylthiocholine + H2O => Acetate + Thiocholine; pH 7.4, 25 °C; Vmax 2.833e-06 mol/s, specific enz. activity 0.0001667 mol s^-1 g^-1, Km(Acetylthiocholine) 0.00031 M
Salmo salar: cholinesterase (EC 3.1.1.8).
  - H2O + Acetylthiocholine => Thiocholine + Acetate; pH 7.4, 25 °C; specific enz. activity 0.0008333 mol s^-1 g^-1, Km(Acetylthiocholine) 1.9e-05 M, Vmax 8.333e-07 mol/s